hsa-miR-6781-3p
Homo sapiens, miRTarBase

Content: experimentally tested microRNA to target interactions; genes are those of the organism named

Weak evidence from HITS-CLIP, PMID 19536157 (21):
DKK3, ZBTB8B, UCHL3, IBTK, ALDH5A1, NUDT18, IMP4, BLVRA, MOB3A, DMGDH, PAQR7, C1orf210, ERO1A, SURF6, RNF150, TBC1D13, SRF, VAMP1, FLYWCH1, NXPH3, KCNJ9

Weak evidence from HITS-CLIP, PMID 23313552 (3):
- SLC39A1 (solute carrier family 39 member 1)
- TECPR2 (tectonin beta-propeller repeat containing 2)
- WDR41 (WD repeat domain 41)

Weak evidence from HITS-CLIP, PMID 23824327 (53):
- LRRC55 (leucine rich repeat containing 55)
- TIMELESS (timeless circadian regulator)
- DDX51 (DEAD-box helicase 51)
- SACK1D (scaffolding CK1 anchoring protein D)
- RAD54L2 (RAD54 like 2)
- SP110 (SP110 nuclear body protein)
- ARSL (arylsulfatase L)
- IDE (insulin degrading enzyme)
- SYVN1 (synoviolin 1)
- PRR11 (proline rich 11)
- NUP93 (nucleoporin 93)
- SLC35B1 (solute carrier family 35 member B1)
- FAM221B (family with sequence similarity 221 member B)
- GCNT1 (glucosaminyl (N-acetyl) transferase 1)
- LGALS8 (galectin 8)
- LINC00632 (long independently transcribed non-coding RNA 632)
- SLAMF1 (signaling lymphocytic activation molecule family member 1)
- TEX9 (testis expressed 9)
- TMEM134 (transmembrane protein 134)
- TMEM169 (transmembrane protein 169)
- WNK1 (WNK lysine deficient protein kinase 1)
- ANKRD52 (ankyrin repeat domain 52)
- CISD3 (CDGSH iron sulfur domain 3)
- MAP3K9 (mitogen-activated protein kinase kinase kinase 9)
- GABPB1 (GA binding protein transcription factor subunit beta 1)
- NADSYN1 (NAD synthetase 1)
- BNIP3L (BCL2 interacting protein 3 like)
- E2F2 (E2F transcription factor 2)
- ONECUT3 (one cut homeobox 3)
- TMEM151B (transmembrane protein 151B)
- POC5 (POC5 centriolar protein)
- GALNT6 (polypeptide N-acetylgalactosaminyltransferase 6)
- HM13 (histocompatibility minor 13)
- DYRK1A (dual specificity tyrosine phosphorylation regulated kinase 1A)
- WDR12 (WD repeat domain 12)
- FBXW8 (F-box and WD repeat domain containing 8)
- C3orf36 (chromosome 3 putative open reading frame 36)
- PKHD1 (PKHD1 ciliary IPT domain containing fibrocystin/polyductin)
- VTA1 (vesicle trafficking 1)
- CD84 (CD84 molecule)
- FAXC (failed axon connections homolog, metaxin like GST domain containing)
- ZNF747 (zinc finger protein 747)
- ZNF621 (zinc finger protein 621)
- HNRNPC (heterogeneous nuclear ribonucleoprotein C)
- AP1M1 (adaptor related protein complex 1 subunit mu 1)
- MAP1B (microtubule associated protein 1B)
- OMA1 (OMA1 zinc metallopeptidase)
- CYLD (CYLD lysine 63 deubiquitinase)
- PSMB5 (proteasome 20S subunit beta 5)
- PCP4L1 (Purkinje cell protein 4 like 1)
- BCL9L (BCL9 like)
- DZIP1L (DAZ interacting zinc finger protein 1 like)
- NFAM1 (NFAT activating protein with ITAM motif 1)

Weak evidence from HITS-CLIP, PMID 27418678 (3):
- ATXN2 (ataxin 2)
- C21orf91 (chromosome 21 open reading frame 91)
- GABPB2 (GA binding protein transcription factor subunit beta 2)

Weak evidence from PAR-CLIP, PMID 20371350 (2):
- PABPC4L (poly(A) binding protein cytoplasmic 4 like)
- SIX4 (SIX homeobox 4)

Weak evidence from PAR-CLIP, PMID 21572407 (3):
ANXA5 F2RL3 MAN2A1

Weak evidence from PAR-CLIP, PMID 22012620 (2):
STARD4, MAPK14

Weak evidence from PAR-CLIP, PMID 22100165 (1):
- PIGH (phosphatidylinositol glycan anchor biosynthesis class H)

Weak evidence from PAR-CLIP, PMID 23446348 (3):
HNRNPA3, CCND2, DSTYK

Weak evidence from PAR-CLIP, PMID 23592263 (2):
- ACTR1A (actin related protein 1A)
- CBX5 (chromobox 5)

Weak evidence from PAR-CLIP, PMID 26701625 (5):
CENPO, DDX11, GLG1, GLIS2, MIDEAS

Weak evidence from PAR-CLIP, PMID 27292025 (3):
ABHD18 RNF39 TBC1D24
